SynGO synapse annotation of Napb
Organism: Mus musculus
Type: Gene Ontology causal activity model
Rationale: Beta-SNAP supports SV priming by determining the availability of free SNARE components, particularly during phases of high synaptic activity. Beta-SNAP KO mice were generated in this study. Synaptic transmission in autaptic hippocampal neuron cultures was unaffected in beta-SNAP KO mice (Fig.S6). Alpha-SNAP KO mice are embryonically lethal (probably due to its function in other cellular membrane trafficking processes) and couldn't be used in the study. Therefore a hypomorph mutant (HYH) was used that results in a 50% reduction in alpha-SNAP protein levels. Synaptic transmission in autaptic hippocampal neuron cultures was unaffected in this mutant (Fig.S5A-E). Therefore, in the study a beta-SNAP KO / HYH-double mutant was used since the single mutants did not exhibit any phenotypes, indicating that alpha- and betaSNAP have largely redundant functions. Beta-SNAP KO / HYH-double mutant mice exhibited a 70% reduction in combined alpha/beta-SNAP protein levels in brain homogenates (Fig.4A), an increase in assembled SNARE complexes (Fig.4B) due to a defect in SNARE-complex disassembly, and a small (~25%) reduction in the basal RRP size measured by hypertonic sucrose and high-frequency stimulation, with no changes in the EPSC size (Fig. 4C-F;Fig. 5A-C). 40 Hz and 100 Hz stimulation and calcimycin treatment revealed a strong perturbation in RRP refilling in double mutant neurons during/after high activity and elevated calcium (Fig. 5D-F, 6E-H). Overexpression of beta-SNAP in double mutant neurons rescued the phenotype (Fig.7). Exogenous glutamate application was not changed in the double mutant before or after 100 Hz stimulation, indicating a selective presynaptic effect (Fig.8). SNARE-binding assays demonstrate that alpha- and beta-SNAP do not differ in their ability to be incorporated in the 20S complex composed of the SNARE-complex, SNAPs and NSF (Fig.S2E), indicating that they do not have different interaction partners in the synapse and probably have largely redundant functions.. Experimental description: Mutant Mouse Lines: HYH mice were provided by Dr. C.A. Walsh... βSNAP-KO mice were generated... 6/6/2017 Pim - Species of the over-expression construct was disregared since it only served as a control for the KO effect (recue of phenotype).
Gene products: Napb

Annotated activities:
1. activity of Napb [PMID 21040848]
   part of: regulation of synaptic vesicle priming (occurs in glutamatergic synapse (part of hippocampal formation)) [PMID 21040848]

2. activity of Napb [PMID 21040848]
   part of: regulation of synaptic vesicle priming (occurs in brain) [PMID 21040848]